Relations of Homo sapiens HJURP in PhosphoSitePlus, through Pathway Commons

HJURP has its phosphorylation controlled by AKT1 [PMID 17256767, 18691976, 20068231, 20815410, 21712546, 21983960 and 13 more]; CDK1 [PMID 15302935, 16964243, 18220336, 18669648, 18691976, 19276368 and 37 more].